Caption: Scheme of sTWEAK-induced activation of the alternative NFκB pathway. In non-stimulated cells, cytosolic TRAF2 and the cIAPs are engaged in NIK degradation, thus in suppression of the alternative NFκB pathway (left panel). Recruitment of TRAF2 and cIAPs to Fn14, irrespective whether triggered by soluble TWEAK or membrane TWEAK, results in reduced cytosolic TRAF2 and cIAP levels and thus reduced suppression of NIK degradation resulting in the activation of the alternative NFκB pathway by accumulated constitutively active NIK.
Paper: Receptor Oligomerization and Its Relevance for Signaling by Receptors of the Tumor Necrosis Factor Receptor Superfamily. Kirstin Kucka, et al. Front Cell Dev Biol. 2020;8:615141. PMC7905041, F5
Pathway figure: Scheme of sTWEAK-induced activation of the alternative NFKB pathway
